Pathway figure: Emerging Role of Non-Coding RNAs in Regulation of T-Lymphocyte Function
Paper: Emerging Role of Non-Coding RNAs in Regulation of T-Lymphocyte Function. Mohammad Taheri, et al. Front Immunol. 2021;12:756042. PMC8599985, F1
Possible Homo sapiens genes, matched automatically to the figure's text: EGF, NGF, EGFR, NEAT1, GRB2, IRS1, FOS, MYC, JUN, CXCR2, CXCR1, TYK2, JAK1, CRKL, IL7R, KLF2, EIF4E, PDK1, PTEN, MIR633, SRC, TSC1, TSC2, RHEB

Caption: A schematic representation of the role of various non-coding RNAs in modulating the differentiation of T cells via the PI3K/Akt/mTOR and MAPK/ERK signaling cascades. a) The MAPK/ERK pathway can be triggered via several growth factors including PDGF, EGF, NGF, and insulin. Upon receptor dimerization, activation of its tyrosine kinase module could be triggered, subsequently recruiting Grb2 and SOSto the phosphorylated domain, thus creating the Grb2-SOS complex. Furthermore, the GTP binding protein RAS interacts with the Grb-2-SOS complex that in turn leads to the activation of RAS. Activated GTP-bound RAS plays an effective role in upregulating the phosphorylation of MEK1/2 (MAPKK), which then phosphorylates ERK1/2 (MAPK). Eventually, ERK is transferred to the nucleus where it triggers the activation of various target genes involved in a variety of cellular processes (–). b) The PI3K/Akt/mTOR signaling is activated by a subset of growth factors such as PI3KCI, which phosphorylates PIP2 to PIP3. PIP3 has an important role in recruiting AKT which gets activated through double phosphorylation (via PDK1 and mTORC2). In addition, activated AKT suppresses TSC2 through phosphorylation. Inactive TSC1/2 complex is able to bind RHEB, which eventually triggers the activation of mTORC1. The mTORC1 has a significant impact on many downstream proteins, such as S6K1/2 and 4EBP1 (, ). Besides, exposure to IL-17 results in receptor-mediated activation of Src, MAPKs, and PI3K/Akt signaling cascades (). Moreover, subsequent to JAK activation, CRKL is phosphorylated by TYK2 that could result in CRKL complexation with STAT5. STATs in turn interacts with individual mediators of the PI3K/AKT signaling cascade (). Accumulating finding has demonstrated that miR-let-7d-3p via directly suppressing AKT1 could regulate expression level of IL-17 in CD4+ T cells through the AKT1/mTOR signaling pathway (). In addition, another research has authenticated that overexpression of lncRNA NEAT1 could promote the expression levels of CXCL8 and TNF-α in Sjögren’s syndrome via positively regulating MAPK signaling (). Green arrows indicate upregulation of target genes modulated via ncRNAs (lncRNAs, and miRNAs), red arrows depict inhibition by these ncRNAs. All the information regarding the role of these ncRNAs in modulating T call differentiation can be seen in and.
